DNMT1 (Homo sapiens): relations recorded in Comparative Toxicogenomics Database
Pathway Commons computed the links between genes from records about chemicals. Many just mean that two genes share a chemical or a treatment in the cited papers.

DNMT1 catalyses a step that precedes the step catalysed by OGG1 [PMID 19193190, 19896490].
DNMT1 changes the state of ERCC1; MSH2; OGG1; PARP1 [PMID 22265868]; TET2 [PMID 32105160]; XRCC1.
DNMT1 controls expression of BMI1 [PMID 32268151]; CCNA1 [PMID 17698632]; CD44 [PMID 32268151]; EPCAM [PMID 32268151]; ERCC1; H2AX [PMID 17991895]; MIR148A [PMID 32268151]; MIR152 [PMID 23125218]; MSH2; NANOG [PMID 32268151]; OGG1; POU5F1 [PMID 32268151]; RELN [PMID 17065238]; TET2 [PMID 32105160]; XRCC1.
DNMT1 controls production of 5-(hydroxymethyl)cytosine [PMID 32105160]; 8-hydroxy-2'-deoxyguanosine [PMID 19896490].
DNMT1 has its expression controlled by APP [PMID 26492244]; ESR1 [PMID 32105160]; FGF2 [PMID 37664457]; IL6 [PMID 17621267]; MIR148A [PMID 32268151]; MIR152 [PMID 23125218]; PARP1; PPP2CA [PMID 23775084]; PPP2CB [PMID 23775084]; SOD2 [PMID 31175926]; TP53 [PMID 20803015].
DNMT1 has its state changed by ABCB1 [PMID 15861398, 17065238, 17124180, 17991895]; ABCC1 [PMID 12018890, 22558281, 23052202]; ABCC2 [PMID 29681089, 31551408]; ABCG2 [PMID 17065238, 17124180, 17991895, 19232821]; ADIPOQ [PMID 19081562, 20631324, 32986415]; AGTR1 [PMID 26599707, 31551408]; AKR1B1 [PMID 17065238, 17124180, 17991895, 37257577]; AKR1C3 [PMID 19010312, 20036328, 20631324, 32986415]; APP [PMID 31551408, 33971107]; AQP9 [PMID 15336539, 16968895, 19100828, 22558281, 23563754, 25953102]; BICD1 [PMID 31551408, 31846791]; BMP15 [PMID 20631324, 22366471, 32986415]; BMP2 [PMID 20631324, 23313114, 32986415]; CAT [PMID 30477822, 31551408]; CDH13 [PMID 30476760, 31551408]; CGA [PMID 19501113, 20378682, 20631324, 22451503, 32986415]; CGB3 [PMID 8263139, 18191855, 19368227, 20130263, 20631324, 22429990 and 3 more]; CGB5 [PMID 8263139, 18191855, 19368227, 20130263, 20631324, 22429990 and 3 more]; CGB8 [PMID 8263139, 18191855, 19368227, 20130263, 20631324, 22429990 and 3 more]; COMT [PMID 15288375, 20631324, 32986415]; CSF3 [PMID 22558281, 22940758]; CYP19A1 [PMID 9435150, 16024248, 16030167, 16054388, 16569475, 20631324 and 5 more]; CYP1A1 [PMID 20631324, 29627601, 29681089, 31374317, 31551408, 32986415]; CYP1A2 [PMID 29681089, 31551408]; CYP2B6 [PMID 29681089, 31551408].
DNMT1 has its state changed by CYP2C19 [PMID 9714305, 20631324, 29681089, 31551408, 32986415]; CYP2D6 [PMID 29681089, 31551408]; DDC [PMID 11445284, 22558281]; ESR1 [PMID 16061840, 20631324, 32986415]; ESRRA [PMID 20351196, 20631324, 32986415]; FGF8 [PMID 20631324, 32986415]; FGF9 [PMID 20631324, 22798350, 32986415]; FSHB [PMID 8263139, 17028438, 18535249, 19081562, 19501113, 20631324 and 13 more]; GDF9 [PMID 20631324, 22366471, 32986415]; GEMIN4 [PMID 31551408]; GRB14 [PMID 27281273, 31551408]; GSTP1 [PMID 22228263, 24117884, 30477822, 31551408]; HSD17B1 [PMID 16054388, 18855374, 20631324, 32986415]; HSD17B12 [PMID 16166196, 17280614, 17641292, 20631324, 32986415]; HSD17B2 [PMID 16054388, 20631324, 32986415]; HSD17B4 [PMID 16054388, 20631324, 32986415]; HSD17B7 [PMID 16054388, 20631324, 32986415]; IGF1 [PMID 17656051, 19081562, 20631324, 21239528, 21315524, 22798350 and 3 more]; IGF2 [PMID 20631324, 24055520, 32986415]; IL1F10 [PMID 31551408, 31846791]; IL1RN [PMID 31551408, 31846791]; IL6 [PMID 25133672, 26911440, 31551408]; KCNQ1 [PMID 27281273, 31551408]; KDM1A; LHB [PMID 8263139, 19394185, 20631324, 23433069, 32986415].
DNMT1 has its state changed by MIR149 [PMID 31551408, 34331613]; NAMPT [PMID 20631324, 23315983, 32986415]; NAT2 [PMID 29681089, 31551408]; OGA; PRKAA2 [PMID 29753072, 31551408]; PRL [PMID 2943108, 12650681, 20631324, 32986415]; PSEN1 [PMID 31551408, 33971107]; PTPRD [PMID 27281273, 31551408]; SLC22A4 [PMID 17065238, 17124180, 17991895, 37453608]; SLC22A5 [PMID 17065238, 17124180, 17991895, 37453608]; SLC28A1 [PMID 19139132, 35066776]; SLC29A1 [PMID 16868479, 17695509, 18383843, 18992248, 25189999]; SLC29A4 [PMID 17065238, 17124180, 17991895, 37453608]; SLC2A1 [PMID 17064664, 22558281]; SLC9A1 [PMID 17065238, 17124180, 17991895]; SLCO1B1 [PMID 29681089, 31551408]; SLCO1B3 [PMID 29681089, 31551408]; SOD2 [PMID 30477822, 31551408]; SULT1E1 [PMID 20631324, 32986415]; TAB2 [PMID 31551408]; TGFB1 [PMID 18635743, 20631324, 32986415]; TNF [PMID 16030167, 20631324, 32986415]; TRPV1 [PMID 26599707, 31551408]; UBE2E2 [PMID 27281273, 31551408]; UHRF1.
DNMT1 has its state changed by VPS26A [PMID 27281273, 31551408]; XPC [PMID 26655675, 31551408].
DNMT1 is affected by (+)-catechin [PMID 16037419]; (-)-epigallocatechin 3-gallate [PMID 16037419, 25839702]; (S)-naringenin [PMID 36235125]; 1-chloro-2,4-dinitrobenzene; 17beta-estradiol [PMID 20631324, 22952798, 27026707, 28406523, 30684530, 32030086 and 2 more]; 2,2',4,4'-Tetrabromodiphenyl ether [PMID 31675489]; 2,3,7,8-tetrachlorodibenzodioxine [PMID 20631324, 22197621, 24136580, 32986415]; 3,3'-diindolylmethane [PMID 24466240]; 4,4'-sulfonyldiphenol [PMID 29741722, 31601247, 32105160]; 4-\{[4-(dimethylamino)phenyl]diazenyl\}phenyl-beta-lactoside [PMID 23839987]; 5-aza-2'-deoxycytidine [PMID 16613325, 17571247, 17616700, 17621267, 17653094, 17991895 and 18 more]; 5-azacytidine [PMID 19139132, 19723570, 21224363, 28901456, 35066776]; 6-prenylnaringenin [PMID 32986415]; 8-hydroxy-2'-deoxyguanosine [PMID 33052562]; 9-cis-retinoic acid [PMID 34303791]; Arsenic [PMID 9380733, 25304211, 27838757, 35490796]; Arsenic Trioxide [PMID 16613325, 17490527, 19679824, 20596618, 21176356, 21687957 and 7 more]; Brodifacoum; Copper [PMID 20971185, 26293553, 34871762]; Delta(9)-tetrahydrocannabinol [PMID 29691375]; Difenacoum; Enterolactone [PMID 19167446]; FR900359 [PMID 37730182]; Flocoumafen; Glucose [PMID 29854080].
DNMT1 is affected by Glyphosate [PMID 33803994]; Monobutylphthalate [PMID 35861251]; N-acetyl-L-cysteine [PMID 29854080, 31150806, 31551408]; N-benzyloxycarbonyl-L-leucyl-L-leucyl-L-leucinal [PMID 19417133, 21150308]; Pyridostigmine bromide [PMID 31175926]; Resveratrol [PMID 19167446, 20631324, 21801466, 22197621, 23557933, 23593078 and 4 more]; Rosmarinic Acid [PMID 21078381]; S-Adenosyl-L-methionine [PMID 22558281]; S-adenosyl-L-homocysteine [PMID 16037419, 22064374]; Vitamin E [PMID 29854080]; acetic acid [PMID 17065238]; acrolein [PMID 32845096]; acrylamide [PMID 32763439]; all-trans-retinoic acid [PMID 17273765, 18230668, 33167477]; atrazine [PMID 22378314]; benzene [PMID 35135009]; benzo[a]pyrene [PMID 21150308, 22228805, 27901495, 32234424, 34979192]; benzophenanthridine [PMID 23117580]; berberine [PMID 27311644]; beta-naphthoflavone [PMID 32858204]; bisphenol A [PMID 21980460, 22131059, 23535407, 23791455, 25181051, 25385582 and 31 more]; bisphenol F [PMID 31601247]; cadmium dichloride [PMID 22112500, 25448810, 34520792, 35525383]; caffeine [PMID 35688186]; calciol [PMID 21801466].
DNMT1 is affected by calcitriol [PMID 21592394]; cantharidin [PMID 32726682]; casticin [PMID 32268151]; cladribine [PMID 21801466]; cobalt dichloride [PMID 19320972]; coumarin [PMID 35688186]; coumestrol [PMID 19167446]; crocidolite asbestos [PMID 32006662]; curcumin [PMID 23593078, 27132804]; cyclophosphamide [PMID 22007908]; cyclosporin A [PMID 25562108]; decabromodiphenyl ether [PMID 28597690]; desferrioxamine B [PMID 23483119]; dicrotophos [PMID 28302478]; dimethyl sulfate [PMID 11912126]; dimethyl sulfoxide [PMID 17065238]; dioxygen [PMID 18314485, 26516004]; disodium cromoglycate [PMID 35961540]; disodium selenite [PMID 18676679]; doxorubicin [PMID 17065238, 17124180, 17991895]; endosulfan [PMID 29054638]; enzyme inhibitor [PMID 23301498]; fisetin [PMID 16037419]; folic acid [PMID 17311948, 23219837, 26492244, 29986310, 30920123, 35490796]; formaldehyde [PMID 21745553].
DNMT1 is affected by fulvestrant [PMID 19016759, 22131059, 30892605, 31601247, 34537452]; fumonisin B1 [PMID 24280379]; gemcitabine [PMID 25189999]; genistein [PMID 16705744, 19221000, 23593078, 30684530]; guggulsterone [PMID 23593078]; hexadecanoic acid [PMID 28073184]; homocysteine [PMID 17698632]; hydrogen peroxide [PMID 18314485, 27655674, 29854080]; hydroquinone [PMID 22245671, 27979589, 31899212, 34612549, 35135009]; ionomycin [PMID 23775084]; ivermectin [PMID 32959892]; lead(0) [PMID 22272629, 27239543]; leptomycin B [PMID 20803015]; magnesium atom [PMID 16037419]; methyl methanesulfonate [PMID 11912126]; methylmercury chloride [PMID 33454822]; mono(2-ethylhexyl) phthalate [PMID 35861251]; monobenzyl phthalate [PMID 35861251]; monoethyl phthalate [PMID 35861251]; myricetin [PMID 16037419]; nickel atom [PMID 25583101]; okadaic acid [PMID 23775084]; ozone [PMID 32845096]; paracetamol [PMID 22230336]; paraquat [PMID 31189234].
DNMT1 is affected by perfluorooctane-1-sulfonic acid [PMID 31508952]; perfluorooctanoic acid [PMID 26879310]; phorbol 13-acetate 12-myristate [PMID 23775084]; piroxicam [PMID 21858171]; poly(I:C) [PMID 34303791]; procyanidin B2 [PMID 25839702]; pterostilbene [PMID 26459286]; quercetin [PMID 16037419, 20596804, 21632981, 27132804]; quinoline [PMID 19417133]; sinefungin [PMID 23671287]; sirolimus [PMID 19016759]; sodium arsenite [PMID 17107663, 19822182, 22952798, 24570342, 26409248, 30664189 and 4 more]; sulforaphane [PMID 24466240, 30684530]; temozolomide [PMID 31758290]; testosterone [PMID 21592394]; triclosan [PMID 26970259]; troglitazone [PMID 19140230, 28973697]; withaferin A [PMID 23593078]; zearalenone [PMID 32119988].
DNMT1 is in a complex with BIRC5; BRCA1; CDKN2A; CHEK1; CYP1A1; ESR1; MIR152; MIR497; PHF20L1; RELN; SFN.